Organism: Bos taurus
Type: enzyme
General function: Involved in calcium ion binding

Associated metabolites:
Calcium

Protein: PCDHA13 protein (gene PCDHA13, UniProt A7E317, BMDBP02826)